long-chain fatty acid activation in an organism that the file does not name
Subsystem of OptFlux repository model iCyp752, a genome-scale metabolic model of an organism that the file does not name. It holds 2 reactions and 12 genes.
The model file names no subsystems; reactions are grouped by the subsystem or pathway that their identifiers have in BiGG, VMH, KEGG or MetaCyc, so a group may be only a fragment of its pathway.

1. fatty-acid--CoA ligase (tetradecanoate) (rxn05736), EC 6.2.1.3
   H+ + ATP + CoA + Myristic acid → PPi + AMP + Myristoyl-CoA  (cytosol)
   Genes: PCC8801_0332 or PCC8801_1839 or PCC8801_2136 or PCC8801_3024 or PCC8801_3027 or PCC8801_3029 or PCC8801_3031 or PCC8801_3683 or PCC8801_3685 or PCC8801_3686 or PCC8801_3687 or PCC8801_4037

2. fatty-acid--CoA ligase (octadecanoate) (rxn09449), EC 6.2.1.3
   H+ + ATP + CoA + ocdca → PPi + AMP + strcoa  (cytosol)
   Genes: PCC8801_0332 or PCC8801_1839 or PCC8801_2136 or PCC8801_3024 or PCC8801_3027 or PCC8801_3029 or PCC8801_3031 or PCC8801_3683 or PCC8801_3685 or PCC8801_3686 or PCC8801_3687 or PCC8801_4037

Genes: PCC8801_0332, PCC8801_1839, PCC8801_2136, PCC8801_3024, PCC8801_3027, PCC8801_3029, PCC8801_3031, PCC8801_3683, PCC8801_3685, PCC8801_3686, PCC8801_3687, PCC8801_4037